Regulon: HAP4 regulon
Organism: Saccharomyces cerevisiae S288c
Source: YEASTRACT+ (part 1 of 3)
Targets: 4514 genes: 237 with DNA binding evidence, 4453 with expression evidence, 176 with both
Sign: positive means that the factor raises the gene's expression
Systematic name: YKL109W
Product: transcription factor HAP4

lacZ - wt vs mutant promoter sequence (direct evidence; Lodi 1999, PMID 10628845). Strain S288c. Condition: 0,1% glucose 2% lactate. Genes positively regulated (1):
DLD1

lacZ - wt vs mutant promoter sequence (direct evidence; Trawick 1992, PMID 1314953). Strain S288c. Condition: 2% lactate  100mg/mL of b-aminolevulinic acid. Genes positively regulated (1):
COX6

lacZ - wt vs mutant promoter sequence (direct evidence; Oechsner 1992, PMID 1316998). Strain S288c. Condition: 2% lactate. Genes positively regulated (1):
CYT1

lacZ - wt vs mutant promoter sequence (direct evidence; Keng 1992, PMID 1508149). Strain S288c. Condition: 0,5mg/mL g-ALA. Genes positively regulated (1):
HEM3

Chip-on-chip (direct evidence; Harbison 2004, PMID 15343339). Strain S288c. Genes bound (24):
YBR099C, QRI7, RTR2, TRS65, YGR272C, UBA4, YHR145C, SMU2, CBR1, CKA1, JJJ3, MEC3, GUF1, RIF2, FMP27, YOL079W, TRE2, CDC31, ARO7, HOS1, PZF1, RPO26, YHC3, BIT61

Chip-on-chip (direct evidence; Harbison 2004, PMID 15343339). Strain S288c. Condition: SC medium; mid-log phase. Genes bound (1):
COX4

Chip-on-chip (direct evidence; Workman 2006, PMID 16709784). Strain S288c. Genes bound (26):
ADH7, INH1, COX9, IDP1, NUP42, ATP5, BFR2, ATP17, YEL025C, COX4, QCR9, QCR10, COX6, MIR1, BNA2, ATP2, COX7, YRF1-6, COS1, COX5A, ATP19, MDL2, ATP1, COR1, YBL044W,
YHR050W-A

In vivo UV-photofootprinting (direct evidence; Morohashi 2008, PMID 18239271). Strain S288c. Condition: SC medium; mid-log phase. Genes bound (1):
CYC1

RT-PCR - wt vs mutant promoter sequence (direct evidence; Dueñas-Sánchez 2010, PMID 20832886). Strain S288c. Condition: Yeasts were cultivated in Beet molasses diluted to 3.6% sucrose and supplemented with biotin (0.5 mg/l) and diammonium phosphate (0.5 g/l) (MAB medium). Genes positively regulated (4):
QCR7, MAL12, SUC2, QCR8

lacZ - wt vs mutant promoter sequence (direct evidence; Repetto 1990, PMID 2115121). Strain S288c. Condition: YPGal medium; mid-log phase. Genes positively regulated (1):
KGD2

RT-PCR - wt vs mutant promoter sequence (direct evidence; Raab 2011, PMID 21257817). Strain S288c. Condition: Yeast cells were cultured in WMVIII medium with ethanol and glycerol (2%, wt/vol) supplemented with histidine (100 mg liter−1). Genes positively regulated (2):
ICL1, SDH1

RT-PCR - wt vs mutant promoter sequence (direct evidence; Raab 2011, PMID 21257817). Strain S288c. Condition: Yeast cells were cultured in WMVIII medium with 5% (wt/vol) glucose supplemented with histidine (100 mg liter−1) on a rotary shaker (150 rpm). Genes positively regulated (2):
CYC1, GAL2

RT-PCR - wt vs mutant promoter sequence (direct evidence; Raab 2011, PMID 21257817). Strain S288c. Condition: Yeast cells were cultured in WMVIII medium with 5% (wt/vol) glucose supplemented with histidine (100 mg liter−1) on a rotary shaker (150 rpm). Genes negatively regulated (1):
ADH1

lacZ - wt vs mutant promoter sequence (direct evidence; Dorsman 1990, PMID 2167771). Strain S288c. Condition: YPR (raffinose). Genes positively regulated (1):
QCR2

RT-PCR - wt vs mutant promoter sequence (direct evidence; Montanari 2013, PMID 23727608). Strain S288c. Genes positively regulated (1):
TUF1

EMSA (direct evidence; Olesen 1987, PMID 2826015). Strain S288c. Genes bound (1):
CYC1

ChIP (direct evidence; Zhang 2017, PMID 28830930). Strain W303. Condition: YEP medium. Genes bound (5):
KGD2, QCR7, HAP4, CIT1, ROX1

ChIP-exo (direct evidence; Holland 2019, PMID 30976803). Strain CEN.PK 113-5D. Condition: Cells were cultivated in chemostats in respiratory glucose limited medium with a dilution rate of 0.1 h-1 at 30.C. Samples were collected after steady state was achieved for 48-60 h. Genes bound (15):
INH1, QCR7, COX4, QCR9, COX6, FBA1, TPO1, COX8, RPM2, COX7, YNG1, CYT1, ATP1, COR1, PET9

ChIP-exo (direct evidence; Holland 2019, PMID 30976803). Strain CEN.PK 113-5D. Condition: Cells were cultivated in chemostats in anaerobic glucose limited medium with a dilution rate of 0.1 h-1 at 30.C. Samples were collected after steady state was achieved for 48-60 h. Genes bound (8):
COX6, SDH1, AVT3, FBA1, RPM2, COX7, ATP1, SPO24

lacZ - wt vs mutant promoter sequence (direct evidence; Keng 1987, PMID 3321068). Strain S288c. Genes bound (1):
HEM1

Beta-gal - wt vs TFBS promoter mutant (direct evidence; PMID 39336719). Strain BY4741. Condition: YNB Raffinose medium. Genes bound (1):
GSM1

lacZ - wt vs mutant promoter sequence (direct evidence; Betina 1995, PMID 7758459). Strain S288c. Condition: 2% raffinose. Genes positively regulated (1):
PET9

lacZ - wt vs mutant promoter sequence (direct evidence; Rosenkrantz 1994, PMID 7984086). Strain S288c. Genes bound (1):
CIT1

lacZ - wt vs mutant promoter sequence (direct evidence; Watt 1997, PMID 9037103). Strain S288c. Condition: YPD medium; mid-log phase. Genes positively regulated (1):
UBI4

lacZ - wt vs mutant promoter sequence (direct evidence; Flattery-O'Brien 1997, PMID 9044264). Strain S288c. Condition: YEPL (lactate) early exponential. Genes positively regulated (1):
SOD2

lacZ - wt vs mutant promoter sequence (direct evidence; Pinkham 1997, PMID 9108135). Strain S288c. Condition: 2% lactate. Genes positively regulated (1):
SOD2

Chip-on-chip (direct evidence; Lee 2002, PMID 12399584). Strain S288c. Condition: YPD medium; mid-log phase. Genes bound (157):
MMS4, POP7, PEX32, YBP1, ATG12, ALG7, GPX2, RIF1, HMLALPHA2, YCL065W, YCR018C-A, FEN2, MATALPHA2, CDC50, HMRA2, PAU3, ADH7, INH1, COX9, IDP1, MED2, RMD1, RAD28, MIX14, YDR042C,
KGD2, CSN9, PLP1, ATP5, BFR2, VPS74, FRQ1, ARH1, ATP17, PRP3, RSM28, VPS3, SPS2, HLR1, QCR7, PAU10, YDR543C, YDR544C, YRF1-1, RMD6, YEL025C, RIP1, GCN4, IRC22, GRX4,
SPB4, PES4, QCR6, YGL193C, IME4, COX13, COX4, RPL1B, ITC1, ERG26, QCR9, YHB1, COS6, YHL049C, RPL14B, OSH7, QCR10, TCD1, SMF2, COX6, EGD2, MDM31, YIL177C, CFD1, YJL225C,
RPA34, SFH5, PRE3, MIR1, BNA2, YJR079W, EAF6, DMO1, ATP2, SDH1, YKL033W-A, ATP7, PUT3, YLL067C, YLL066C, ISA1, DNM1, COX12, UPS2, YLR169W, YLR171W, CCC1, YLR294C, ATP14, YLR296W,
COX8, YLR463C, YRF1-4, YRF1-5, YML133C, NDI1, YML119W, RPM2, YML089C, UFO1, YML082W, GYL1, MRPL24, RPL36A, COX7, ROY1, YRF1-6, YNL338W, YNL337W, LAT1, POR1, MSG5, COX5A, IDP3, SPO21,
AVO1, YNG1, CYT1, SLP1, YOR186W, YOR268C, PAC1, YRF1-7, PBI1, ATP15, MDL2, TYW1, VTC3, CTF19, MCM4, ATP20, RPC82, QCR2, AI5_BETA, YBL111C, YBL109W, ATP1, COR1, YBL044W, PET9,
ECM15, OLA1, CHS2, ATP3, LYS20, SNR37, YNCB0002W

Chip-on-chip (direct evidence; Harbison 2004, PMID 15343339). Strain S288c. Condition: YPD medium; mid-log phase. Genes bound (76):
HMLALPHA2, HMLALPHA1, YCL065W, MATALPHA2, MATALPHA1, YCR041W, INH1, COX9, IDP1, MED2, ATP16, ATP5, BFR2, ATP17, PRP3, QCR7, YDR543C, YDR544C, YRF1-1, YEL025C, RIP1, IRC22, YGL193C, COX13, ERG26,
QCR9, YRF1-3, YHL049C, OSH7, QCR10, COX6, MSR1, EGD2, MDM31, YIL175W, YIL174W, MIR1, BNA2, YJR079W, ATP2, ATP7, PUT3, YLL065W, COX12, YLR294C, ATP14, YLR296W, COX8, YLR463C, YLR465C,
YRF1-5, RPM2, YML089C, UFO1, COX7, YRF1-6, YNL338W, YNL337W, POR1, COX5A, YNG1, CYT1, YRF1-7, ATP15, MDL2, ATP20, RPC82, QCR2, ATP1, COR1, YBL044W, PET9, ECM15, ATP3, YNL054W-A,
YNL054W-B

ChIP-exo (direct evidence; Holland 2019, PMID 30976803). Strain CEN.PK 113-5D. Condition: Cells were cultivated in chemostats in ethanol limited medium with a dilution rate of 0.1 h-1 at 30.C. Samples were collected after steady state was achieved for 48-60 h. Genes bound (46):
INH1, KGD2, NUM1, ATP17, QCR7, RIP1, AGX1, COX4, PYC1, SDS23, OLE1, QCR9, YAP1802, MPC3, QCR10, COX6, KGD1, VHR1, MIR1, ATP2, JEN1, SDH1, AVT3, FBA1, TPO1,
IZH3, COX8, NDI1, RPM2, ATP18, TDA9, COX7, CIT1, YNG1, CYT1, GDH1, KEL3, FUM1, SKS1, ASN1, ATP1, COR1, PET9, ACH1, ATP3, SPO24

Northern blot - wt vs TF overexpression (indirect evidence; Blom 2000, PMID 10788368). Strain S288c. Condition: YPD medium; mid-log phase. Genes positively regulated (4):
QCR7, QCR8, CYC1, QCR2

lacZ - wt vs TF mutant (indirect evidence; Ramil 2000, PMID 10972830). Strain S288c. Condition: Minimal medium with 0,1% glucose 2% ethanol 2% lactate. Genes positively regulated (1):
CYC1

lacZ - wt vs TF overexpression (indirect evidence; Ramil 2000, PMID 10972830). Strain S288c. Condition: Minimal medium; mid-log phase. Genes positively regulated (1):
CYB2

Northern blot - wt vs TF mutant (indirect evidence; Grauslund 2000, PMID 11142398). Strain S288c. Genes regulated, sign not stated (1):
GUT2

 (Lodi 2002, PMID 11810259). Strain S288c. Genes regulated, sign not stated (1):
JEN1

lacZ - wt vs TF mutant (indirect evidence; Riego 2002, PMID 12054566). Strain S288c. Condition: MM (2% ethanol) medium. Genes positively regulated (1):
GDH1

RT-PCR - wt vs TF mutant (indirect evidence; Wong 2003, PMID 12614847). Strain S288c. Condition: Exponential-phase cells cultivated in SC medium. Genes positively regulated (1):
TSA2

lacZ - wt vs TF mutant (indirect evidence; Avendaño 2005, PMID 15948967). Strain Y04959. Condition: b-Gal activity was determined in extracts obtained from yeast cells harvested during exponential growth on 2% ethanol as carbon source and ammonium sulphate as the nitrogen source. Genes positively regulated (1):
GDH3

Microarray analysis - wt vs TF mutant (indirect evidence; Raghevendran 2006, PMID 16522629). Strain S288c. Condition: YP medium; respiratory metabolism (chemostat under glucose limitation). Genes positively regulated (2):
TIP20, YPL276W

Microarray analysis - wt vs TF mutant (indirect evidence; Raghevendran 2006, PMID 16522629). Strain S288c. Condition: YP medium; respiratory metabolism (chemostat under glucose limitation). Genes negatively regulated (2):
YLR177W, MYO4

Microarray analysis - wt vs TF mutant (indirect evidence; Schuurmans 2008, PMID 17892474). Strain CEN.PK113-7D. Condition: wt versus Tf overexpression   0.67 %YNB, 2% glucose and 0.1 M phtalic acid pH 5 30.C mid exp cells. Genes positively regulated (29):
ATP16, KGD2, SDH4, ATP17, RIP1, QCR6, COX4, QCR9, QCR10, COX6, QCR8, CYC1, SDH1, SDH3, MDH1, ATP7, SDH2, ATP14, COX8, NDI1, NDE1, COX7, MDH2, CYT1, ATP4,
ATP20, QCR2, COR1, ATP3

Microarray analysis - wt vs TF mutant (indirect evidence; Schuurmans 2008, PMID 17892474). Strain CEN.PK113-7D. Condition: wt versus Tf overexpression   0.67 %YNB, 2% glucose and 0.1 M phtalic acid pH 5 30.C mid exp cells. Genes negatively regulated (5):
HXK1, ADH4, HXT4, ZAP1, TDH1

Northern blot - wt vs TF mutant (indirect evidence; Fontanesi 2008, PMID 18045776). Strain W303. Condition: wt versus TF overexpression. Genes positively regulated (1):
COX5A

Luciferase - wt vs mutant promoter sequence (indirect evidence; Ihrig 2010, PMID 20008079). Strain S288c. Condition: 50mM FeCl3. Genes positively regulated (1):
CYC1

Microarray analysis - wt vs TF mutant (indirect evidence; Jaehnig 2013, PMID 23810556). Strain S288c. Genes negatively regulated (29):
DUR12, BSC1, ADK1, VHS1, SIT1, RGI1, FTR1, ECL1, WSC4, DOG1, HXT4, SKG6, IMD2, PRM5, SNL1, CPS1, MNN4, GAP1, NRS1, STM1, GAS2, HUG1, SRC1, YOR248W, FIT3,
THI21, ALD6, GAL1, POL30

lacZ - wt vs TF mutant (indirect evidence; Repetto 1989, PMID 2503710). Strain D273-10B/A1. Condition: WOGal medium (2% galactose, 0.67% Difco yeast nitrogen base without amino acids). Genes positively regulated (1):
KGD1

 (Trawick 1989, PMID 2540169). Strain S288c. Genes regulated, sign not stated (1):
COX6

 (Forsburg 1989, PMID 2557058). Strain S288c. Genes regulated, sign not stated (1):
COX4

RT-PCR - wt vs TF mutant (indirect evidence; Imamura 2015, PMID 26086550). Strain S288c. Condition: YPEG (1% yeast extract, 2% peptone, 3% EtOH, 3% Glycerol). Genes positively regulated (5):
ATP16, COX6, COX12, ATP1, COR1

Western blot - wt vs TF mutant (indirect evidence; Imamura 2015, PMID 26086550). Strain S288c. Condition: YPEG (1% yeast extract, 2% peptone, 3% EtOH, 3% Glycerol). Genes regulated, sign not stated (1):
STH1

RT-PCR - wt vs TF mutant (indirect evidence; Galdieri 2016, PMID 26787838). Strain S288c. Condition: Cells were grown at 28.C in YEP medium (1% yeast extract, 2% Bacto peptone) containing 5% glucose. Genes positively regulated (13):
QCR7, RPO41, HAP4, MTF1, IDH1, CIT1, RTG1, CYT1, LSC1, COX1, COX2, COX3, COR1

 (Trueblood 1988, PMID 2847035). Strain S288c. Genes regulated, sign not stated (1):
COX5A

RT-PCR - wt vs TF mutant (indirect evidence; Zhang 2017, PMID 28830930). Strain W303. Condition: YEP medium + 2% glucose. Genes positively regulated (1):
SDH1

RT-PCR - wt vs TF overexpression (indirect evidence; Shi 2018, PMID 29997610). Strain BY4741. Condition: Stationary phase. Genes positively regulated (6):
HXT6, THI5, THI4, NUC1, ADH1, ALD6

RT-PCR - wt vs TF mutant (indirect evidence; Musa 2018, PMID 30227387). Strain Y258 . Condition: Heat shock. Genes negatively regulated (4):
HSP42, HSP104, SSA1, HSP26

RT-PCR - wt vs TF mutant (indirect evidence; Musa 2018, PMID 30227387). Strain Y258 . Condition: Heat shock. Genes positively regulated (7):
COX4, CYT1, ATP20, ATP6, COB, COX3, ATP1

RT-PCR - wt vs. TF mutant (indirect evidence; Barba-Aliaga 2020, PMID 33379337). Strain BY4741. Condition: SC medium 7 h. Genes positively regulated (1):
CYC1

RT-PCR - wt vs. TF mutant (indirect evidence; Dzanaeva 2021, PMID 34170419). Strain CMB.GS010. Condition: YNB medium supplemented with 40 g/L xylose, 30.C, 100 rpm, for 36h. Genes positively regulated (6):
ICL1, MDH1, PDC1, FBP1, RKI1, FUM1

RT-PCR - wt vs. TF mutant (indirect evidence; Dzanaeva 2021, PMID 34170419). Strain CMB.GS011. Condition: YNB medium supplemented with 40 g/L xylose, 30.C, 100 rpm, for 36h. Genes positively regulated (1):
CIT1

Beta-gal - wt vs TF mutant (indirect evidence; PMID 36557625). Strain ZLY3440. Condition: YNBcas medium. Genes positively regulated (2):
KGD1, SDH1

Beta-gal - wt vs TF mutant (indirect evidence; PMID 36557625). Strain ZLY3440. Condition: YNBcas medium with Raffinose as carbon source. Genes positively regulated (2):
KGD1, SDH1

Beta-gal - wt vs TF overexpression (indirect evidence; PMID 36557625). Strain ZLY3440. Condition: YNBcas medium with Raffinose as carbon source. Genes positively regulated (1):
KGD1

RT-PCR - wt vs TF mutant (indirect evidence; PMID 36982394). Strain W303-1B . Condition: YPD medium + 0.8 M sodium chloride (NaCl). Genes negatively regulated (3):
ACO1, IDH1, CIT1

Beta-gal - wt vs TF mutant (indirect evidence; PMID 39336719). Strain BY4741. Condition: YNB Raffinose medium. Genes positively regulated (5):
GSM1, HAP4, FBP1, LPX1, YAT1

 (Crawford 1995, PMID 7896850). Strain S288c. Genes regulated, sign not stated (1):
YHB1

lacZ - wt vs TF mutant (indirect evidence; Dang 1994, PMID 7900416). Strain BWG1-7a. Condition: YPD. Genes positively regulated (3):
PTP1, SDH1, RPM2

lacZ - wt vs TF mutant (indirect evidence; Daignan-Fornier 1994, PMID 8195189). Strain BWG1-7a. Condition: Minimal medium with galactose. Genes positively regulated (3):
CYC1, SDH1, SDH3

lacZ - wt vs TF mutant (indirect evidence; Dang 1996, PMID 8606156). Strain S288c. Condition: Minimal medium; mid-log phase. Genes positively regulated (1):
GDH1

lacZ - wt vs TF mutant (indirect evidence; Dang 1996, PMID 8951815). Strain S288c. Condition: Minimal medium; mid-log phase. Genes positively regulated (1):
ASN1

Microarray analysis - WT vs TF Deletion (indirect evidence; Raghevendran 2006, PMID 16522629). Strain cen.pk-113-7D. Condition: Steady state carbon-limited chemostat cultures operated at a dilution rate of 0.05 per h by continuous addition of medium (feed concentration of glucose, 10 g/liter) at 30°C. pH controlled at 5, aerated with 0.5 volume of air/volume of liquid/min and with 800 rpm agitation. Transcription factor gene deletion. Genes positively regulated (136):
YBR116C, IRA1, POP7, YPC1, TDP1, HAB1, SPB1, GLK1, POL4, PMP1, RRP43, ACL1, YDL199C, PPH21, EHD3, FMP16, HSP78, ATP5, MRP20, PKH3, HSP31, FMP52, EDC2, YER039C-A, ICL1,
YER121W, SPI1, YER186C, DAK2, AGX1, MRX20, KGD4, COS12, MIG2, POX1, COX13, ARO5, YGL042C, MPO1, MCO32, YGR122C-A, THI4, RTA1, SDA1, SOD2, CUP1-1, RTC3, YHR095W, SPS100, NMD3,
PAU14, ESL1, MGA2, GTT1, PAU1, PIR5, ROQ1, TPH3, RSM26, CPA2, KKQ8, YKL131W, YKL123W, HAP4, YKL107W, CYT2, SRX1, ATP7, MRT4, DBP7, FMP46, DRS1, YLR001C, AHP1, YLR152C,
RPS31, NDL1, YLR296W, TMA10, YLR349W, FBP1, UTP21, TSR2, CAR2, PAU4, ATP18, GLO1, RCH1, ALD3, PAI3, GAD1, DYN3, ADH2, COX5A, IDP3, ATO2, YOL131W, SMF1, MSH2, DUF1,
IRA2, HMS1, AKR2, GLO4, BAG7, YOR169C, DCS2, PTP2, MCH5, FAA1, YOR364W, ALD4, FDH1, PAU21, USV1, GRE1, YIG1, CTI6, OYE3, SUV3, TMH18, YPR127W, RRP9, FRT2, LDS1,
SWC3, ROX3, SHP1, RCR1, FMP23, NRG2, TIP1, HSP26, YJL043W, FDH2, YPR204W

Microarray analysis - WT vs TF Deletion (indirect evidence; Raghevendran 2006, PMID 16522629). Strain cen.pk-113-7D. Condition: Steady state carbon-limited chemostat cultures operated at a dilution rate of 0.05 per h by continuous addition of medium (feed concentration of glucose, 10 g/liter) at 30°C. pH controlled at 5, aerated with 0.5 volume of air/volume of liquid/min and with 800 rpm agitation. Transcription factor gene deletion. Genes negatively regulated (252):
SEC66, EHT1, GDT1, KTR3, AAG1, SRB6, CTP1, YCL042W, FUS1, FIG2, YDL241W, AIM6, OST4, HO, WHI4, CDC36, CRD1, RRP42, RAD59, MCH1, HEM13, UPS3, CBS2, CPP2, YAP6,
CIA1, PHM6, SUR2, TRR1, TFC6, LSM6, IAT4, ADE8, YDR415C, CAD1, NHX1, MFA1, EMI2, YEL073C, PCM1, UTR2, NPP2, MIT1, PRO3, SAH1, PIC2, THO1, VHR2, YER134C, EMP65,
MYG1, YER158C, RGD2, YFR018C, ROG3, ADH4, OST5, SEH1, SRM1, NPY1, ALG2, AGA2, ORM1, PAC10, GTR2, TIM13, HIP1, SKI6, BUD32, YHL026C, YHL008C, VMA16, FSH1, SMF2, GIC1,
BIG1, SKG6, GPI16, VPR1, AXL2, SIM1, COX5B, HPM1, SEC24, YIL108W, ARC15, BAR1, NAS2, PAN1, FLO11, DCG1, LYS1, CBP1, ELO1, SWE1, MNN11, ASG7, CIS3, YJR015W, POL32,
CYC1, HXT16, YRA2, SHE2, OAC1, YKL118W, HOT13, VMA5, PHD1, MAE1, RAM2, MEH1, GMH1, UTH1, NAP1, MSA2, YLL037W, PAM18, AAT2, AFB1, REX2, EMP70, IOC2, YLR112W, MSL5,
DPH5, SAM1, HRD3, PNP1, TUB4, CDC42, STT4, UBC12, MID2, MDM30, ARC18, AFG2, TUB3, ZDS2, GIM5, GAL80, YOX1, UBC7, IRC21, ADH3, PKR1, DLT1, YMR172C-A, TOM40, GAS3,
FMP42, FUS2, PET111, YMR265C, RCE1, NGL2, LCB1, SCW10, DAL82, CLA4, PCL1, PRM1, MET2, YNL193W, PSD1, FMP41, INN1, MFA2, TEP1, NAF1, YNL108C, YNL092W, RHO2, TOM7, OCA2,
PET8, NRM1, PHO91, BUD17, AGA1, YNR066C, MAN2, HMI1, SPE2, GAS5, TAT2, YOL014W, CSI2, ALG6, EXO1, SLD7, NRT1, OST3, RAS1, YOR131C, HEM15, SER1, MSB1, RCN2, DSC3,
RPB8, YOR225W, ISU2, SRL1, YOR248W, HUA2, BUD7, RAX1, DGK1, GDH1, KAR9, VMA11, FLC1, MF(ALPHA)1, CBC2, HHO1, ELP4, BTS1, HTC1, LCL1, MET12, AIM45, SUT2, DSS4, ERV2,
ARO7, JID1, FCY1, UBA3, AXL1, YLH47, BDH1, CNE1, GCV3, CYS3, ADE1, YBL081W, AST1, PRS4, ECM13, SHE1, FUS3, HTB2, HHT1, KAP104, FIG1, UBC4, TEC1, PRY1, TDH1,
YER145C-A, YDR524C-A

Microarray analysis - wt vs TF overexpression (indirect evidence; Chua 2006, PMID 16880382). Condition: Cells grown in selective medium supplemented with 2% raffinose before induction with 2% galactose for 3 h. Genes positively regulated (172):
SEO1, SPO23, SUL1, KTA1, DFP3, HSP30, HMRA1, THI13, FMP45, CDC13, AIT1, SFA1, CDC36, YFH1, QRI7, RAD59, MRP10, ATP16, PDC2, KGD2, ADK1, MRPL7, HSP78, ATP5, TIM11,
ATP17, ARO10, DIT1, QCR7, SIT1, GCN4, GRX4, SNZ3, THI5, LPD1, YFH7, COX13, COX4, ARI1, QCR9, YHB1, MIC26, PEX21, ECM34, YHL042W, ARN1, EFM1, QCR10, SOD2, COX6,
SAE3, CIA2, NDT80, ARO9, YHR138C, SSP1, OM45, KGD1, FMC1, CAB2, FIS1, INA22, DAL2, YPS6, QCR8, FMP33, GSM1, MEF2, PET191, CYC1, IME1, SFC1, ATP2, HOM6, MCH2,
MIA40, PIR3, MRPL31, HAP4, MDH1, YNK1, FBA1, GPX1, ATP7, FOX2, FPT1, YKR015C, PCK1, SDH2, SSA2, COX17, COX12, PUT1, IDP2, ATP14, ACO1, ATG39, COX8, LSM3, NDI1,
NGL3, AIM33, TSA1, CVM2, RCH1, SUB1, YET2, ARA2, AAC1, ADH3, SRT1, PAI3, MRPL24, COX7, SNZ2, THI12, ATP11, ATX1, YTP1, MRP35, MLS1, POR1, COX5A, IDH1, PBI2,
IDP3, ATO2, BIO3, YNR068C, FRE7, ATP19, SDH5, ARG1, MDM38, YOL024W, HSP10, PDR5, RCN2, GDH1, FIT2, PAU22, ATP15, YIG1, CSM4, MF(ALPHA)1, MRPL40, OYE3, ATP4, MRPS16, REC8,
ATP20, MDM36, RDS3, RPL11A, TOM5, QCR2, HPA2, GDH3, BOL3, YEL1, IAI11, MOH1, HAP3, ACH1, EDS1, ATP3, TCM62, FMP23, YRO2, HSP26, YML100W-A, MIP6

Microarray analysis - wt vs TF overexpression (indirect evidence; Chua 2006, PMID 16880382). Condition: Cells grown in selective medium supplemented with 2% raffinose before induction with 2% galactose for 3 h. Genes negatively regulated (150):
YBR138C, GDT1, CHA1, VAC17, SRD1, HCM1, TUP1, SOR2, HO, UGA3, STP4, MCD1, BAP3, SWI5, RPA14, YDR222W, YDR239C, BTT1, SUR2, HPT1, YHP1, PLM2, GIN4, YEL073C, GTT3,
FCY2, GPP2, RNR1, PTC2, RAD51, SWI4, HSP12, YFR035C, RMR1, VRG4, SCS3, YGK1, SCW11, ALK1, MSB2, YGR079W, CLB6, ENO1, GND2, MAL12, WSC4, GIC1, PCL5, RTC3, SPO16,
RTT107, ENO2, AIM20, RPI1, RGI2, GPP1, IRR1, BAR1, SWE1, INO1, KCH1, BUD4, BAT2, ASH1, HSL1, CWP1, PHD1, NFG1, STU2, MLO50, RAX2, ZRT2, ACE2, SAM1, TUB4,
EXG1, NMA1, FKS1, GAS2, BUD8, NGK1, SUR7, PSP2, PLB2, HOF1, CTF18, ISF1, PGM2, SIP5, FDO1, CLN1, GAS3, RSN1, ADH2, FET4, EGT2, VNX1, TOS6, PCL1, WSC2,
FOL1, AAH1, NIS1, SUN4, NCE103, HHF2, HEF3, NRM1, DSE4, MAN2, HPF1, NDJ1, IZH4, ADH1, TOS7, YOL014W, CSI2, CIN5, SGO1, PNS1, SRL1, SFG1, FAA1, PDR10, YOR387C,
SAM3, CLN2, VIK1, IQG1, FRK1, HHO1, HOS3, SUR1, ECM23, SWI1, HAL1, SUT2, NCE102, PMT2, FUR4, CHS2, ALG14, YBR071W, ECM33, TEC1, SRS2, GWT1, SCP160, IRC8, SDC25

Microarray analysis - WT vs TF Deletion (indirect evidence; Reimand 2010, PMID 20385592). Strain BY4741; S288C; R1158. Condition: Standard YPD conditions Dataset ewxtracted from The Longhorn Array Database (LAD). Transcription factor gene deletion. Genes negatively regulated (60):
PHO5, ERT1, RGD1, MGT1, SNF3, MLG1, ARP10, SSY1, SNX41, YFL051C, LPD1, AIP5, ZRT1, MPS2, KSS1, YGR290W, SPO11, YHR095W, ESL1, ATG45, IST3, RPR2, FLO11, PRP21, TOH1,
IRC9, TRK1, GZF3, MPS3, CYR1, BNA1, YJR038C, PRI2, RQT4, PRP16, YLL065W, PRP19, NFG1, YLR184W, TOP3, YLR296W, YLR458W, DDR48, YMR173W-A, CEF1, YMR254C, YNL143C, EFM6, NOG2, NDJ1,
YOL050C, YAP7, YOR343C, PUT4, YOR364W, APL5, YPL035C, SNT309, YEL1, ARG3

Microarray analysis - WT vs TF Deletion (indirect evidence; Reimand 2010, PMID 20385592). Strain BY4741; S288C; R1158. Condition: Standard YPD conditions Dataset ewxtracted from The Longhorn Array Database (LAD). Transcription factor gene deletion. Genes positively regulated (108):
OPY1, ICS2, AMN1, TYR1, GPX2, GGC1, ENA1, BMH2, UME6, MRP1, TRR1, DSE1, YER152C, OXA1, GAT1, YFR006W, QCR6, HUR1, SCW11, BUD9, RME1, YGR137W, ARG4, PUT2, COX6,
CUP1-1, CUP1-2, DSE2, YHR219W, UBP7, AYR1, HMS2, BAT2, YNK1, ATP7, PTR2, COX12, MLO50, SIC1, ACE2, TOS4, HSP60, YLR269C, NNT1, CTS1, YLR294C, ACO1, VPS38, CAR2, VMA6,
ERG13, BUL2, RPM2, ERV41, YMR027W, STV1, ARG7, UBX4, ADH3, HFD1, HSC82, EGT2, RFA2, SKP2, MRPS18, NNR1, NIS1, SUN4, YDJ1, COX5A, CIT1, DSE4, FRE7, MCH4, YOL057W,
YOL035C, STI1, AKR2, LPL1, CYT1, CDC21, WTM1, YOR263C, DSE3, MUM3, COT1, GNT1, SCD5, SCP1, PHR1, PAU21, CLN2, HSP82, CBP3, GIP3, SSU1, ATP4, RGL1, TIM50, ALD6,
RMI1, SWI1, LSP1, SEC8, PRM9, MRX18, YBR071W, PRY3

Microarray analysis - wt vs TF mutant (indirect evidence; Jaehnig 2013, PMID 23810556). Strain S288c. Genes positively regulated (110):
BMT2, SDS24, GPX2, ENP1, EFM2, YBR284W, HAB1, CHA1, YCL041C, GFD2, PWP2, HO, STF1, NTH1, TPS2, RRP1, ARX1, ACL4, HXT6, SDH6, UTP5, HPT1, EMI2, CYC7, GLC3,
PHM8, TPA1, SER3, TUB2, YFL015C, HSP12, GSY1, IGD1, HXK1, ARO5, XKS1, SOL4, YSC84, RTC3, ARO9, BMT5, RNR3, FAF1, BAR1, YVH1, TPK1, FMP33, FAR1, LIA1, STR2,
DAN1, DPH2, ASH1, DHR2, MSN4, FPT1, DBP7, TRZ1, RPF2, RFU1, REA1, HMX1, UTP13, CTS1, YLR363W-A, DUS3, BER1, TSR2, TSL1, ERB1, YMR090W, PGM2, ADE17, SAS2, RRB1,
PAI3, GOR1, POP1, IPI3, AAH1, DBP2, NIS1, GCD10, EGO4, PPM2, TRM11, PHM7, BRX1, ARG1, RKI1, BAG7, DCS2, RRS1, SPS4, YOR345C, NIP7, RNY1, SMA1, YPR015C, NOC4,
NCE102, BDH2, BDH1, ECM1, MAK16, YAR060C, PRX1, TOD6, RFS1, TEC1

RNA-seq analysis - TF Over-expression vs WT (indirect evidence; PMID 37643155). Strain MEP. Condition: YPD,log: Cells were grown in YP + 2% glucose (YPD) at 30°C, 200 rpm and harvested at log phase as a young control. Genes positively regulated (690):
SEO1, FLO9, TIM12, PHO3, FES1, RAD16, LYS2, CBP6, MRPL36, MRPS9, AMN1, SMY2, FZO1, MBA1, RIM2, FTH1, MET8, PYC2, OM14, ARO4, SPO23, MRPS5, RCF3, MIC12, SHM1,
MRPL37, SDH8, MRPL27, FYV5, MIC10, PRD1, KTA1, NFS1, MRPL32, HSP30, SLM5, IMG1, IMG2, GIT1, HXT15, AAD4, TIM22, HEM3, RTN2, MRPL11, GGC1, INH1, DLD2, DLD1, STF1,
YFH1, MSS2, QRI7, YDL086W, MDH3, COX9, IDP1, PBP4, MRP10, PUS9, SLM3, DIA3, ATP16, GAL3, MIX14, MRH1, EHD3, RSM10, HEM12, PST1, YDR061W, PET100, TVP23, ALT2, MRX14,
MRPL1, ECM18, ARO1, KGD2, NUM1, RSM24, SDH4, MSS116, CBS2, AHA1, ADK1, COX20, HEM1, MRPL7, VHS1, HSP78, MSW1, MRX10, MHR1, ATP5, OMS1, MRPL35, TIM11, MRPS28, MRP1,
